MNXR197913: leucocyanidin,2-oxoglutarate:oxygen oxidoreductase

Reaction: 2-oxoglutarate + (2R,3S,4S)-3,4-leucopelargonidin + O2 = pelargonidin + CO2 + H(+) + succinate + 2 H2O
Mass and charge balanced.
Compounds:
- 2-oxoglutarate (MNXM1368744; chebi:16810), C5H4O5, charge -2, SMILES O=C([O-])CCC(=O)C(=O)[O-]
- (2R,3S,4S)-3,4-leucopelargonidin (MNXM2221; chebi:17343), C15H14O6, charge 0, SMILES OC1=CC=C([C@H]2OC3=C(C(O)=CC(O)=C3)[C@H](O)[C@@H]2O)C=C1
- O2 (MNXM735438; chebi:15379), O2, charge 0, SMILES O=O
- pelargonidin (MNXM1369123; chebi:144777), C15H9O5, charge -1, SMILES [O-]C1=CC2=C([O-])C=C(O)C=C2[O+]=C1C1=CC=C(O)C=C1
- CO2 (MNXM13; chebi:16526), CO2, charge 0, SMILES O=C=O
- H(+) (MNXM1; mnx:PROTON), H, charge 1, SMILES [H+]
- succinate (MNXM25; chebi:30031), C4H4O4, charge -2, SMILES O=C([O-])CCC(=O)[O-]
- H2O (WATER; mnx:WATER), H2O, charge 0, SMILES [H]O[H]
EC numbers: 1.14.20.4 (anthocyanidin synthase)

The same reaction in each source database:
- KEGG R04276 (leucocyanidin,2-oxoglutarate:oxygen oxidoreductase): cis-3,4-Leucopelargonidin + 2-Oxoglutarate + Oxygen <=> Pelargonidin + Succinate + CO2 + 2 H2O
